MNXR193483: reaction in the MetaNetX namespace

Reaction: UDP + beta-D-Gal-(1->3)-alpha-D-Gal-(1->3)-alpha-D-GlcNAc-diphospho-ditrans,octacis-undecaprenol + H(+) = UDP-alpha-D-galactose + alpha-D-Gal-(1->3)-alpha-D-GlcNAc-di-trans,octa-cis-undecaprenyl diphosphate
Mass and charge balanced.
Compounds:
- UDP (MNXM1102128; chebi:58223), C9H11N2O12P2, charge -3, SMILES O=C1C=CN([C@@H]2O[C@H](COP(=O)([O-])OP(=O)([O-])[O-])[C@@H](O)[C@H]2O)C(=O)N1
- beta-D-Gal-(1->3)-alpha-D-Gal-(1->3)-alpha-D-GlcNAc-diphospho-ditrans,octacis-undecaprenol (MNXM1132511; metacycM:CPD-23768), C75H123NO22P2, charge -2, SMILES CC(=O)N[C@H]1[C@@H](OP(=O)([O-])OP(=O)([O-])OC/C=C(/C)CC/C=C(/C)CC/C=C(/C)CC/C=C(/C)CC/C=C(/C)CC/C=C(/C)CC/C=C(/C)CC/C=C(/C)CC/C=C(\C)CC/C=C(\C)CCC=C(C)C)O[C@H](CO)[C@@H](O)[C@@H]1O[C@H]1O[C@H](CO)[C@H](O)[C@H](O[C@@H]2O[C@H](CO)[C@H](O)[C@H](O)[C@H]2O)[C@H]1O
- H(+) (MNXM1; mnx:PROTON), H, charge 1, SMILES [H+]
- UDP-alpha-D-galactose (MNXM1104754; chebi:66914), C15H22N2O17P2, charge -2, SMILES O=C1C=CN([C@@H]2O[C@H](COP(=O)([O-])OP(=O)([O-])O[C@H]3O[C@H](CO)[C@H](O)[C@H](O)[C@H]3O)[C@@H](O)[C@H]2O)C(=O)N1
- alpha-D-Gal-(1->3)-alpha-D-GlcNAc-di-trans,octa-cis-undecaprenyl diphosphate (MNXM1368527; chebi:133491), C69H113NO17P2, charge -2, SMILES CC(=O)N[C@H]1[C@@H](OP(=O)([O-])OP(=O)([O-])OC/C=C(/C)CC/C=C(/C)CC/C=C(/C)CC/C=C(/C)CC/C=C(/C)CC/C=C(/C)CC/C=C(/C)CC/C=C(/C)CC/C=C(\C)CC/C=C(\C)CCC=C(C)C)O[C@H](CO)[C@@H](O)[C@@H]1O[C@H]1O[C@H](CO)[C@H](O)[C@H](O)[C@H]1O
EC numbers: 2.4.1

The same reaction in each source database:
- MetaCyc RXN-21872: UDP-alpha-D-galactose + alpha-D-Gal-(1->3)-alpha-D-GlcNAc-PP-Und => UDP + beta-D-Gal-(1->3)-alpha-D-Gal-(1->3)-alpha-D-GlcNAc-diphospho-ditrans,octacis-undecaprenol + H+
